Reaction: chloromethane = chloride + methane
Not balanced or not checked.
Compounds:
- chloromethane (MNXM5084; chebi:36014), CH3Cl, charge 0, SMILES [H]C([H])([H])Cl
- chloride (MNXM735978; chebi:17996), Cl, charge -1, SMILES [Cl-]
- methane (MNXM739586; chebi:16183), CH4, charge 0, SMILES [H]C([H])([H])[H]

The same reaction in each source database:
- ModelSEED: H+ + Methyl chloride = Cl- + Methane

Names: RXN-8410.c

Source identifiers: ModelSEED rxn24905
MetaNetX MNXR177224
